Pathway figure: HRS plays an important role for TLR7 signaling to orchestrate inflammation and innate immunity upon EV71 infection
Paper: HRS plays an important role for TLR7 signaling to orchestrate inflammation and innate immunity upon EV71 infection. Zhen Luo, et al. PLoS Pathog. 2017 Aug;13(8):e1006585. PMC5595348, Fig 11
Candidate Homo sapiens genes, from OCR of the figure and alias matching: TLR7, MYD88, TRAF6, TRAF3, TAB1, IRF3, EEA1, IL1B, IFNA1, LAMP1

Caption: Upon infection, viral ssRNAs are recognized by TLR7 to trigger signaling events. TLR7 signaling is initiated by binding to MyD88 and IRAK and recruiting TRAF6, TAK1, and TAB1/2 to multiple intracellular signaling cascades, including p38 MAPK, NF-κB, and IRF3/7 to induce IFNs and proinflammatory cytokines production. This study reveals that ssRNA viruses induce HRS, which in turn induces immune and inflammatory responses by regulating TLR7 pathway. Initially, virus-induced HRS acts as a key component or regulator in TLR7 signaling to facilitate the assembly of the TLR7 complex by binding with TLR7 and TAB1. HRS further stimulates NF-κB and IRF3 pathway to induce IFNs, resulting in the induction of innate immune response. HRS also facilitates NF-κB and p38 pathway to induce proinflammatory cytokines, leading to the induction of inflammatory responses.
